Signalling family: SOMATOSTATIN signalling
Organism: Mus musculus
Source: CellChatDB v2

Ligand -> receptor pairs (+ joins subunits):
1. Sst -> Sstr1 (secreted signaling; KEGG: mmu04080)
2. Sst -> Sstr2 (secreted signaling; KEGG: mmu04080)
3. Sst -> Sstr3 (secreted signaling; KEGG: mmu04080)
4. Sst -> Sstr4 (secreted signaling; KEGG: mmu04080)
5. Sst -> Sstr5 (secreted signaling; KEGG: mmu04080)
6. Cort -> Sstr1 (secreted signaling; KEGG: mmu04080)
7. Cort -> Sstr2 (secreted signaling; KEGG: mmu04080)
8. Cort -> Sstr3 (secreted signaling; KEGG: mmu04080)
9. Cort -> Sstr4 (secreted signaling; KEGG: mmu04080)
10. Cort -> Sstr5 (secreted signaling; KEGG: mmu04080)

Ligand-side genes: Cort (Cortistatin); Sst (Somatostatin)
Receptor genes: Sstr1 (Somatostatin receptor type 1); Sstr2 (Somatostatin receptor type 2); Sstr3 (Somatostatin receptor type 3); Sstr4 (Somatostatin receptor type 4); Sstr5 (Somatostatin receptor type 5)